gper1 (ZFIN:ZDB-GENE-090311-1)
Organism: Danio rerio
Type: Gene Ontology causal activity model

Annotated activities:
- gper1 has G protein-coupled estrogen receptor activity [direct assay: PMID 19228597]
- gper1 acts causally upstream of or within heart contraction [mutant phenotype: PMID 29065151]
Other statements:
- gper1 (located in plasma membrane) [direct assay: PMID 19228597]